ydjM to ydjN operon
Bacillus subtilis 168, SubtiWiki

Genes in order:
1. ydjM (BSU_06250): unknown
2. ydjN (BSU_06260): unknown

Activated by: phoP, walR
